BMPs in the Regulation of Osteoclasts Resorption and Bone Remodeling: From Experimental Models to Clinical Applications
The Role Of BMPs in the Regulation of Osteoclasts Resorption and Bone Remodeling: From Experimental Models to Clinical Applications. Tatjana Bordukalo-Nikšić, et al. Front Immunol. 2022;13:869422. PMC9086899, F4

BMP mechanisms of canonical and non-canonical signaling in osteoclasts. After BMP ligand binding type II receptors phosphorylate (P) the type I receptors. Activated type I receptors recruit and phosphorylate canonical pathway specific R-SMADs (SMAD1/5/8) which, with the help of co-SMAD (SMAD4), transduce the signal into the nucleus. The non-canonical BMP signaling pathway is transduced by the recruitment of TAB1/TAK1 complex through XIAP. Activated TAK1 kinase can stimulate the downstream non-canonical MAP kinase effector proteins or canonical SMAD proteins. Activated MAPKs can translocate to the nucleus to phosphorylate a number of transcription factors (TF), thereby changing target gene transcription. BMPR1 and BMPR2, BMP receptor 1 and 2; XIAP, X-linked inhibitor of apoptosis protein; TAK1, TGFβ Activated Kinase 1; TAB1, TGFβ Activated Kinase 1 binding protein; p38, mitogen-activated protein kinase 38; JNK, c-Jun N-terminal kinase; ERK, extracellular regulated kinases; SRF, serum response factor; TCF, ternary complex factor family member; AP1, activator protein 1 complexes; ATF2, activating transcription factor 2. Image created by BioRender.com.

Possible Homo sapiens genes, matched automatically to the figure's text: SMAD5, SMAD1, SMAD4, BMPR2, TF, XIAP, TAB1, ATF2, SRF
Possible Mus musculus genes, matched automatically to the figure's text: Smad5, Smad1, Smad4, Bmpr2, Xiap, Tab1, Atf2, Srf
